Biotin sulfoxide reductase (bisC, b3551, UniProt P20099); also called BDS reductase, BSO reductase

Organism: Escherichia coli K-12 MG1655
EC: 1.-.-.-, 1.8.4.13
General function: Involved in oxidoreductase activity
Specific function: This enzyme may serve as a scavenger, allowing the cell to utilize biotin sulfoxide as a biotin source. It reduces a spontaneous oxidation product of biotin, D-biotin D-sulfoxide (BSO or BDS), back to biotin

Reactions:
Biotin Sulfoxide => Biotin (PW_R002500)
Methionine sulfoxide + Reduced Thioredoxin => Water + L-Methionine + Oxidized Thioredoxin

Metabolites:
Benzo[a]pyrene-4,5-oxide; Biotin; D-Biotin D-sulfoxide; Hydrogen ion; L-Methionine; Methionine sulfoxide; NAD; NADH; NADP; NADPH; Water

Gene Ontology:
Function: binding; catalytic activity; cation binding; electron carrier activity; ion binding; metal ion binding; molybdenum ion binding; oxidoreductase activity; transition metal ion binding
Process: metabolic process; oxidation reduction

References:
PMID 9278503, PMID 16738553, PMID 2180922, PMID 8041620